# The Ig-like Domain-containing Protein (Ig-Domain Protein (IgDP) Family (TC 1.B.83)

Transporter Classification Database family. Class 1: Channels/Pores; subclass 1.B: β-Barrel Porins. 4 transport systems.

1.B.83.1.1  Uncharacterized protein conserved in bacteria (DUF2141) of 708 aas.
  Example: UP of Prevotella denticola
  Protein: SUB87899.1 - Uncharacterized protein conserved in bacteria (DUF2141) - Prevotella denticola - 1 TMS

1.B.83.1.2  DUF2141 domain-containing protein of 623 aas. Residues 513 - 583 in this protein align with residues 36 - 105 of TC# 1.B.93.2.2 with 31% identity. The latter protein has a 157 aa DUF2141 domain with an N-terminal TMS.
  Example: DUF2141 protein of Odoribacter splanchnicus
  Protein: RGU58019.1 - DUF2141 domain-containing protein - Odoribacter splanchnicus - 1 TMS

1.B.83.1.3  Uncharacterized DUF2141 protein of 609 aas and one N-terminal TMS.
  Example: UP of Elizabethkingia meningoseptica (Chryseobacterium meningosepticum)
  Protein: STD02561.1 - Uncharacterized protein conserved in bacteria (DUF2141) - Elizabethkingia meningoseptica - 1 TMS

1.B.83.1.4  Ig-like domain-containing protein of 535 aas
  Example: Ig-like domain protein of Galbibacter orientalis
  Protein: WP_337900984.1 - Ig-like domain-containing protein - Galbibacter orientalis - 1 TMS